MNXR193912: reaction in the MetaNetX namespace

Reaction: acetoin + an [acetoin dehydrogenase E2 protein] N6-lipoyl-L-lysine = an [acetoin dehydrogenase E2 protein] N6-S-acetyldihydrolipoyl-L-lysine + acetaldehyde
Mass and charge balanced.
Compounds:
- acetoin (MNXM1092472; chebi:15688), C4H8O2, charge 0, SMILES CC(=O)C(C)O
- an [acetoin dehydrogenase E2 protein] N6-lipoyl-L-lysine (MNXM1133952; metacycM:Acetoin-Dehydrogenase-E2-Lipoate), C15H26N2O2S2*2, charge 0, SMILES [*]CC(=O)C(CCCCNC(=O)CCCC[C@H]1CCSS1)N[*]
- an [acetoin dehydrogenase E2 protein] N6-S-acetyldihydrolipoyl-L-lysine (MNXM1133953; metacycM:Acetoin-Dehydrogenase-E2-acetyl-DH-lipoyl), C17H30N2O3S2*2, charge 0, SMILES [*]CC(=O)[C@H](CCCCNC(=O)CCCCC(S)CCSC(C)=O)N[*]
- acetaldehyde (MNXM75; chebi:15343), C2H4O, charge 0, SMILES CC=O

The same reaction in each source database:
- MetaCyc RXN-22435: acetoin + an [acetoin dehydrogenase E2 protein] N6-lipoyl-L-lysine => an [acetoin dehydrogenase E2 protein] N6-S-acetyldihydrolipoyl-L-lysine + acetaldehyde
